Tmem192: innate immunity interactions
Curated in InnateDB. Organism: Mus musculus.

Stat4 interacts with Tmem192 (transcriptional regulation; Tmem192 dna). chromatin immunoprecipitation array, CD4-positive helper T cell, PMID 19710469